A drug

Properties:
- Component: (Azilsartan medoxomil | Azilsartan kamedoxomil), Chlortalidone

Efficacy:
- Antihypertensive

Diseases:
- Hypertension

Interactions:
- Drug interaction

Class:
- Cardiovascular agent
- DG01925  Renin-angiotensin system inhibitor
- DG03231  Antihypertensive

Name of this drug: Azilsartan medoxomil and chlorthalidone
KEGG drug D10589
Also called: Edarbyclor (TN)

Classification:
- Anatomical Therapeutic Chemical (ATC) classification > C CARDIOVASCULAR SYSTEM > C09 AGENTS ACTING ON THE RENIN-ANGIOTENSIN SYSTEM > C09D ANGIOTENSIN II RECEPTOR BLOCKERS (ARBs), COMBINATIONS > C09DA Angiotensin II receptor blockers (ARBs) and diuretics > C09DA09 Azilsartan medoxomil and diuretics
- USP drug classification > Cardiovascular Agents > Cardiovascular Agents, Combinations > Azilsartan Medoxomil/ Chlorthalidone
- Drug groups > Cardiovascular agent > DG01925  Renin-angiotensin system inhibitor
- Drug groups > Cardiovascular agent > DG03231  Antihypertensive
- Drug classes > Cardiovascular agent > DG03231  Antihypertensive

Comment:
- ATC code: C09DA09
- Product: D10589<US>

Cross-references:
- PubChem: 254741551
